AMOT: innate immunity interactions
Curated in InnateDB. Organism: Homo sapiens.

APP physically associates with AMOT (physical association). protein array, PMID 21832049